One subsystem of Torres2019 - Contextualized P. pastoris GSMM under glucose growth and various oxygenation levels (BioModels MODEL1910040001), a genome-scale metabolic model of Komagataella pastoris: 10 reactions and 14 genes.

1. glucosamine-6-phosphate deaminase, EC 3.5.99.6
   H2O + D-Glucosamine 6-phosphate -> Ammonium + D-Fructose 6-phosphate  (cytosol)
   Genes: COBRAProtein85 [PAS_chr2-1_0626]

2. NADH:ferricytochrome-b5 oxidoreductase, EC 1.6.2.2
   NADH + 2 Ferricytochrome b5 -> H+ + NAD+ + 2 Ferrocytochrome b5  (cytosol)
   Genes: COBRAProtein301 [PAS_chr4_0149] or COBRAProtein500 [PAS_chr2-1_0199]

3. chitin deacetylase, EC 3.5.1.41
   H2O + Chitin (monomer) -> Chitosan + Acetate  (extracellular space)
   Genes: COBRAProtein164 [PAS_chr1-1_0103]

4. UTP:1-Phospho-alpha-D-galacturonate uridylyltransferase, EC 2.7.7.-
   Diphosphate + UDP-D-galacturonate <-> H+ + UTP + 1-Phospho-alpha-D-galacturonate  (cytosol)
   Genes: COBRAProtein519 [PAS_chr2-1_0512]

5. UDP-N-acetylglucosamine diphosphorylase, EC 2.7.7.23
   H+ + UTP + N-Acetyl-D-glucosamine 1-phosphate -> Diphosphate + UDP-N-acetyl-D-glucosamine  (cytosol)
   Genes: COBRAProtein970 [PAS_chr3_0676]

6. chitin synthase, EC 2.4.1.16
   UDP-N-acetyl-D-glucosamine -> H+ + UDP + Chitin (monomer)  (cytosol)
   Genes: COBRAProtein724 [PAS_chr1-1_0393] or COBRAProtein726 [PAS_chr2-2_0094] or COBRAProtein725 [PAS_chr2-1_0065]

7. chitinase, EC 3.2.1.14
   H2O + Chitin (monomer) -> N-Acetyl-D-glucosamine  (cytosol)
   Genes: COBRAProtein371 [PAS_chr3_0107]

8. tRNA-dihydrouridine synthase, EC 1.-.-.-
   H+ + NADPH + Uridine -> NADP + 3,4-dihydrouridine  (cytosol)
   Genes: COBRAProtein566 [PAS_chr1-4_0247] or COBRAProtein565 [PAS_FragB_0019]

9. N-acetylglucosamine-6-phosphate synthase, EC 2.3.1.4
   Acetyl-CoA + D-Glucosamine 6-phosphate -> H+ + CoA + N-Acetyl-D-glucosamine 6-phosphate  (cytosol)
   Genes: COBRAProtein639 [PAS_chr4_0060]

10. phosphoacetylglucosamine mutase, EC 5.4.2.3
   N-Acetyl-D-glucosamine 6-phosphate -> N-Acetyl-D-glucosamine 1-phosphate  (cytosol)
   Genes: COBRAProtein640 [PAS_chr1-1_0067]

Genes: COBRAProtein85, COBRAProtein371, COBRAProtein301, COBRAProtein500, COBRAProtein164, COBRAProtein519, COBRAProtein566, COBRAProtein565, COBRAProtein639, COBRAProtein640, COBRAProtein724, COBRAProtein726, COBRAProtein725, COBRAProtein970

Subsystem: Amino sugar and nucleotide sugar metabolism